# Globoside GalGalGb3Cer (d18:1(4E))

SwissLipids class SLM:000758227.
Synonyms: alpha-D-Gal-(1->3)-alpha-D-Gal-(1->3)-alpha-D-Gal-(1->4)-beta-D-Gal-(1->4)-beta-D-Glc-(1<->1')-N-acylsphingosine
Parent class: Globoside GalGalGb3Cer
Formula: C49H86NO28R
SMILES: [C@@H]1([C@@H]([C@H]([C@@H]([C@H](O1)CO)O[C@H]2[C@@H]([C@H]([C@H]([C@H](O2)CO)O[C@@H]3[C@@H]([C@H]([C@H]([C@H](O3)CO)O)O[C@@H]4[C@@H]([C@H]([C@H]([C@H](O4)CO)O)O[C@@H]5[C@@H]([C@H]([C@H]([C@H](O5)CO)O)O)O)O)O)O)O)O)O)OC[C@@H]([C@@H](/C=C/CCCCCCCCCCCCC)O)NC(=O)*
ChEBI: CHEBI:140760
Lipid structures in the class: 85